GDP-alpha-D-mannose biosynthesis in Caenorhabditis briggsae

Class: Nucleotide-sugar biosynthesis

Sub-pathway: GDP-alpha-D-mannose from alpha-D-mannose 1-phosphate (GTP route)
Step 1 of 1: Mannose-1-phosphate guanylyltransferase catalytic subunit beta, gene CBG06266, UniProt Q61S97, EC 2.7.7.13
  alpha-D-mannose 1-phosphate + GTP + H(+) <=> GDP-alpha-D-mannose + diphosphate [RHEA:15229]
  Cofactors: Mg(2+)
  Regulation: Enzyme activity is reduced by incorporation into the GMPPA-GMPPB mannose-1-phosphate guanylyltransferase complex. Allosterically inhibited, when part of the GMPPA-GMPPB complex, by GDP-alpha-D-mannose binding to GMPPA.
  Evidence for the pathway: by similarity
